Possible Homo sapiens genes, matched automatically to the figure's text: CAV1, PINK1, NAMPT, FIS1, SIRT5, MFN2, OPA1

Caption: Molecular mechanisms of BHD in restoring mitochondrial function. BHD modulates the PKCε/Nampt signaling axis through Cav-1, elevates NAD+ levels, and activates Sirt5, which in turn upregulates the expression of mitochondrial fusion proteins (Mfn2, Opa1) and suppresses the expression of fission proteins (Drp1, Fis1), thereby regulating mitochondrial dynamics. In addition, BHD promotes mitophagy via the PINK1/Parkin pathway. Collectively, these mechanisms restore mitochondrial membrane potential, improve respiratory chain function, and enhance ATP production
Paper: Neuroprotective mechanisms of Buyang Huanwu decoction in ischemic stroke. Yuanyuan Qin, et al. Front Pharmacol. 2025;16(NA). PMC12500392, F5
Pathway figure: Molecular mechanisms of BHD in restoring mitochondrial function
